MNXR109817: (R)-2-hydroxypropyl-CoM:2-mercaptoethanesulfonate lyase (epoxyalkane-ring-forming)

Reaction: (R)-2-hydroxypropyl-coenzyme M (MNXM2164) = (R)-1,2-epoxypropane (MNXM3128) + coenzyme M (MNXM399)
Mass and charge balanced.
EC numbers: 4.4.1.23 (2-hydroxypropyl-CoM lyase)

The same reaction in each source database:
- KEGG R05761 ((R)-2-hydroxypropyl-CoM:2-mercaptoethanesulfonate lyase (epoxyalkane-ring-forming)): (R)-2-Hydroxypropyl-CoM <=> (2R)-1,2-Epoxypropane + Coenzyme M
- MetaCyc 4.2.99.19-RXN: 2-(R)-hydroxypropyl-CoM <= coenzyme M + (R)-1,2-epoxypropane
- Rhea 19421: (R)-2-hydroxypropyl-coenzyme M = (R)-1,2-epoxypropane + coenzyme M
- ModelSEED rxn04014 ((R)-2-hydroxypropyl-CoM:2-mercaptoethanesulfonate lyase (epoxyalkane-ring-forming); (R)-1,2-epoxypropane-forming); (R)-2-hydroxypropyl-CoM 2-mercaptoethanesulfonate lyase (cyclizing; (R)-2-hydroxypropyl-CoM:2-mercaptoethanesulfonate lyase; (R)-[or (S)-]2-hydroxypropyl-CoM:2-mercaptoethanesulfonate lyase (epoxyalkane-ring-forming); (epoxyalkane-ring-forming); 2-hydroxypropyl-CoM lyase; 2-hydroxypropyl-CoM:2-mercaptoethanesulfonate lyase (epoxyalkane-ring-forming); EaCoMT; R05761; coenzyme M-epoxyalkane ligase; epoxyalkane:2-mercaptoethanesulfonate transferase; epoxyalkane:CoM transferase; epoxyalkane:coenzyme M transferase; epoxyalkyl:CoM transferase; epoxypropane:coenzyme M transferase; epoxypropyl:CoM transferase): 2-(R)-Hydroxypropyl-CoM = CoM + (R)-1,2-Epoxypropane
